3-dehydroquinate biosynthesis I (PWY-6164)

Organism: Pseudomonas aeruginosa PAO1
Source: PAMDB

Proteins
3-dehydroquinate synthase (aroB, PA5038); phospho-2-dehydro-3-deoxyheptonate aldolase 3-deoxy-d-arabinoheptulosonate-7-phosphate synthase (PA2943); Phospho-2-dehydro-3-deoxyheptonate aldolase, Tyr-sensitive (aroF, PA1750)

Metabolites
Water; phosphate; phosphoenolpyruvate; 3-dehydroquinate; D-erythrose 4-phosphate; 3-deoxy-D-arabino-heptulosonate-7-phosphate